L-leucine biosynthesis in Pyrobaculum arsenaticum (strain DSM 13514 / JCM 11321 / PZ6)

Class: Amino-acid biosynthesis

Sub-pathway: L-leucine from 3-methyl-2-oxobutanoate
Step 2 of 4: 3-isopropylmalate dehydratase large subunit, gene leuC (Pars_2057), UniProt A4WMI6, EC 4.2.1.33
  (2R,3S)-3-isopropylmalate = (2S)-2-isopropylmalate [RHEA:32287]
  Cofactors: [4Fe-4S] cluster
  Function: Catalyzes the isomerization between 2-isopropylmalate and 3-isopropylmalate, via the formation of 2-isopropylmaleate.
  Evidence for the pathway: by sequence model
